Reactions of EC class 3.6.4 outside named pathways (BKMS-react)

1. a nucleoside triphosphate + H2O = a nucleoside diphosphate + phosphate
   enzyme: RNA helicase (EC 3.6.4.13)
   note: first step of two-step reaction (see R10443, R02319+R10442); natural substrates, nucleotide
   ids: KEGG R02319; MetaCyc NUCLEOSIDE-TRIPHOSPHATASE-RXN; BRENDA BR22755
2. xanthosine 5'-triphosphate + H2O = xanthosine 5'-diphosphate + phosphate
   enzyme: RNA helicase (EC 3.6.4.13)
   note: natural substrates
   ids: MetaCyc RXN0-5074; BRENDA BR53050
3. dCTP + H2O = dCDP + phosphate
   enzyme: RNA helicase (EC 3.6.4.13)
   note: natural substrates
   ids: MetaCyc RXN-14216; SABIO-RK 7303; BRENDA BS141341
4. 2'-deoxy-ATP + H2O = 2'-deoxy-ADP + phosphate + H+/out
   enzyme: RNA helicase (EC 3.6.4.13)
   note: natural substrates
   ids: MetaCyc RXN-14214; SABIO-RK 7302; BRENDA BS141408
5. dGTP + H2O = dGDP + phosphate
   enzyme: RNA helicase (EC 3.6.4.13)
   note: natural substrates
   ids: MetaCyc RXN-14217; SABIO-RK 7304; BRENDA BS373042
6. ADP + ATP = ATP + ADP
   enzyme: non-chaperonin molecular chaperone ATPase (EC 3.6.4.10)
   note: natural substrates
   ids: KEGG R00124; BRENDA BS141550
7. membrane compartment + ATP + H2O = membrane compartment + ADP + phosphate + H+
   enzyme: vesicle-fusing ATPase (EC 3.6.4.6)
   note: natural substrates
   ids: MetaCyc 3.6.4.6-RXN
8. protein + ATP + H2O = protein + ADP + phosphate + H+
   enzyme: peroxisome-assembly ATPase (EC 3.6.4.7)
   note: natural substrates, protein
   ids: MetaCyc 3.6.4.7-RXN
9. unfolded protein + ATP + H2O = protein + ADP + phosphate + H+
   enzyme: non-chaperonin molecular chaperone ATPase (EC 3.6.4.10)
   note: natural substrates, protein
   ids: MetaCyc RXN0-1061